Drug group: Promazine
KEGG drug group DG00869

[Class]
Neuropsychiatric agent
DG01478  Dopamine antagonist
DG01474  Dopamine D2-receptor antagonist
DG03200  Antipsychotic agent
DG01905  Phenothiazine antipsychotics

[Members]
D08430  Promazine (INN)
D00797  Promazine hydrochloride (USP)

[Comment]
ATC code: N05AA03
